TLDC2 (Homo sapiens): relations recorded in Comparative Toxicogenomics Database

TLDC2 is affected by Arsenic [PMID 25304211]; benzo[a]pyrene [PMID 27901495, 30157460]; propanal [PMID 26079696].